Text mining of the figure suggests these Homo sapiens genes: SYK, GRB7, RALGDS, EIF4G1, KRAS
Text mining of the figure suggests these Mus musculus genes: Syk, Grb7, Ralgds, Eif4g1, Kras

Caption: Traces of stress granules in signaling pathways. Under natural conditions, stress granules are assembled and disassembled under an equilibrium. KRAS causes up-regulation of 15d-PGJ2 directly or through COX-2. On one side of the pathway, 15d-PGJ2 interacts with RALGDS and RAF to form SGs. 15d-PGJ2, on the other hand, targets eIF4A, destroys its connection to eIF4G, stops the translation process, and leads to the formation of SGs. Knocking down survivin is associated with an increase in the number of SGs and activation of autophagy. SyK phosphorylation by Grb7 localizes SyK in the structure of SGs and activates autophagy. Localization of RAPTOR in the SGs structure by up-regulation of astrin leads to an increase in the production of SGs. On the other hand, inhibition of mTORC1 inhibits phosphorylation of 4E-BP and the formation of eIF4F complex and causes the formation of SGs. 15d-PGJ2: 15-Deoxy-delta (12,14)-prostaglandin J (2), KD-survivin: knocking Down-Survivin. This graphical figure was created using the vector image bank of Servier Medical Art (http://smart.servier.com).
Paper: Stress Granules Involved in Formation, Progression and Metastasis of Cancer: A Scoping Review. Mohammad Reza Asadi, et al. Front Cell Dev Biol. 2021;9:745394. PMC8485071, F6
Pathway figure: Stress Granules Involved in Formation, Progression and Metastasis of Cancer: A Scoping Review
